A drug

## Properties
- Formula: Pt. C6H6O4. C5H14N2O2
- Exact mass: 471.0969
- Mol weight: 471.37

## Efficacy
- Antineoplastic, Cell growth inhibitor

## Targets
- DNA

## Class
- Antineoplastic
- DG01679  Platinum compound

Name of this drug: Zeniplatin (USAN/INN)
KEGG drug D06361

## Classification
- Drug groups > Antineoplastic > DG01679  Platinum compound

## Comment
- Platinum compound
- DNA alkylator

## Cross-references
- CAS: 111490-36-9
- PubChem: 47208018
- LigandBox: D06361
